# Tuba1a (tubulin, alpha 1A)

Organism: Rattus norvegicus
Source: PhosphoSitePlus regulatory sites

Modified sites with a known effect (1):
- K40 acetylation: DGQMPSDkTIGGGDD | domain Tubulin | function: acetylation; protein stabilization; intracellular localization | process: cell growth, induced | PMID 28505206; 34548475; 35486479

Protein type: Cytoskeletal; Motility/polarity/chemotaxis
UniProt: P68370
